A KEGG ortholog group

Functional classification:
KEGG Orthology (KO) > Brite Hierarchies > Protein families: genetic information processing > Ubiquitin system
Ubiquitin system > Ubiquitin ligases (E3) > Multi subunit type E3 > Cul4 complex > Target recognizing subunit (DCAF)

Name of this ortholog: DDB1- and CUL4-associated factor 12
KEGG ortholog K11803
Symbol: DCAF12

Genes in model organisms:
Homo sapiens (human): DCAF12L1, DCAF12, DCAF12L2
Mus musculus (house mouse): Dcaf12l2, Dcaf12l1, Dcaf12
Drosophila melanogaster (fruit fly): DCAF12
Rattus norvegicus (rat): Dcaf12l2, Dcaf12l1, Dcaf12
Danio rerio (zebrafish): dcaf12

References:
Jin J et al. A family of diverse Cul4-Ddb1-interacting proteins includes Cdt2, which is required for S phase destruction of the replication factor Cdt1. Mol Cell 23:709-21 (2006) PMID:16949367
